two-component system, NarL family, vancomycin resistance sensor histidine kinase VraS
KEGG ortholog K07681
Symbol: vraS
EC: 2.7.13.3

Pathways
* Two-component system (map02020)

Functional classification
* KEGG Orthology (KO) > Brite Hierarchies > Protein families: metabolism > Protein kinases
* KEGG Orthology (KO) > Brite Hierarchies > Protein families: signaling and cellular processes > Two-component system
* Enzymes > 2. Transferases > 2.7  Transferring phosphorus-containing groups > 2.7.13  Protein-histidine kinases > 2.7.13.3  histidine kinase
* Protein kinases > Histidine kinases > NarL family
* Two-component system > NarL family > VraS-VraR (cell-wall peptidoglycan synthesis)

Cross-references
* COG: COG4585
* GO: 0000155

References
* Kuroda M et al. Two-component system VraSR positively modulates the regulation of cell-wall biosynthesis pathway in Staphylococcus aureus. Mol Microbiol 49:807-21 (2003) doi:10.1046/j.1365-2958.2003.03599.x
